Kinase: PAK1 (p21 (RAC1) activated kinase 1)
Species: Homo sapiens
Database: PhosphoSitePlus kinase-substrate dataset
Notation: residue and position, then seven residues on each side, with modifiable residues in lower case

Substrates (51):
- FLNA (filamin A): S2292 FEDRkDGsCGVAYVV in Filamin (in vitro); S2152 tRRRRAPsVANVGsH in Filamin (in vivo and in vitro); S2370 AIDAkVHsPsGALEE in Filamin (in vitro)
- PGAM1 (phosphoglycerate mutase 1): S23 WNLENrFsGWyDADL in His_Phos_1 (in vivo and in vitro); S118 QVkIWRRsyDVPPPP in His_Phos_1 (in vivo and in vitro)
- KIF2C (kinesin family member 2C): S111 kEsLRsRstRMstVS (in vivo and in vitro); S192 VNsVRRKsCLVkEVE (in vivo and in vitro)
- ARL4D (ARF like GTPase 4D): S144 QDQPGALsAAEVEkR in Arf (in vivo and in vitro)
- ARPC1B (actin related protein 2/3 complex subunit 1B): T21 HAWNkDRtQIAICPN (in vivo, mouse kinase); T21 HAWNkDRtQIAICPN (in vivo and in vitro)
- PXN (paxillin): S258 tQQQtRIsAssAtRE (in vivo); S272 ELDELMAsLSDFKFM (in vivo and in vitro)
- NLRP3 (NLR family pyrin domain containing 3): S198 GKTKTCEsPVSPIKM in FISNA (in vitro); T659 KIEINLStRMDHMVS (in vivo and in vitro); S163 ARLGEsVsLNKRYTR in FISNA (in vitro)
- VIM (vimentin): S66 GVyAtrssAVrLrss in Filament_head (in vitro, mouse kinase); S51 LrPstsrsLyAssPG in Filament_head (in vivo and in vitro, mouse kinase); S73 sAVrLrssVPGVRLL in Filament_head (in vivo and in vitro, mouse kinase); S39 ttstrtysLGsALrP in Filament_head (in vitro, mouse kinase); S26 GtAsrPsssrsyVtt in Filament_head (in vitro, mouse kinase); S56 srsLyAssPGGVyAt in Filament_head (in vivo and in vitro)
- PLK1 (polo like kinase 1): S49 EVLVDPRsRRRYVRG (in vivo and in vitro)
- PAK1 (p21 (RAC1) activated kinase 1): S204 tKsVyTRsVIEPLPV (in vivo); S199 PRPEHtKsVyTRsVI (in vivo and in vitro); S144 sNsQKyMsFtDksAE (in vivo and in vitro); T423 PEQSkRstMVGtPYW in Pkinase (in vivo and in vitro)
- NF2 (NF2, moesin-ezrin-radixin like (MERLIN) tumor suppressor): S518 DTDMKRLsMEIEKEK in ERM_C (in vivo and in vitro)
- MYLK (myosin light chain kinase): S1772 SGLsGRKsstGsPts (in vitro)
- ATG5 (autophagy related 5): T101 SALPWNItVHFKSFP in APG5 (in vivo and in vitro)
- AURKA (aurora kinase A): S342 QETYKRIsRVEFTFP in Pkinase (in vitro); T288 APSsRRttLCGtLDy in Pkinase (in vivo and in vitro)
- SNAI2 (snail family transcriptional repressor 2): S251 KNCsKTFsRMsLLHK in zf-C2H2 (in vivo and in vitro)
- RUNX3 (RUNX family transcription factor 3): T209 ERLRMRVtPstPsPr (in vivo and in vitro)
- RAF1 (Raf-1 proto-oncogene, serine/threonine kinase): S339 PRGQRDssyyWEIEA (in vivo); S338 RPRGQRDssyyWEIE (in vivo and in vitro)
- FXR1 (FMR1 autosomal homolog 1): S420 sERkDELsDWsLAGE in FXMRP1_C_core (in vivo)
- GIT1 (GIT ArfGAP 1): S700 PALEPVRsSLRLLNA in GIT1_C (in vitro); S508 RRDRQAFsMyEPGsA (in vivo)
- PCBP1 (poly(rC) binding protein 1): T60 NCPERIItLTGPTNA in KH_1 (in vivo and in vitro); T127 IKEIREStGAQVQVA in KH_1 (in vivo and in vitro)
- STMN1 (stathmin 1): S38 sVPEFPLsPPkKkDL in Stathmin (in vivo); S16 kELEKrAsGQAFELI in Stathmin (in vivo and in vitro)
- MAP3K1 (mitogen-activated protein kinase kinase kinase 1): S67 RQLRKVRsVELDQLP (in vitro)
- ARL4A (ARF like GTPase 4A): S143 QDLRNSLsLSEIEKL in Arf (in vivo and in vitro)
- GDI2 (GDP dissociation inhibitor 2): T248 LSAIyGGtYMLNkPI in GDI (in vitro); S382 PIEQkFVsIsDLLVP in GDI (in vitro)
- ITGB3BP (integrin subunit beta 3 binding protein): S28 SkITRKKsVITysPT in CENP-R (in vivo and in vitro)
- ARHGEF2 (Rho/Rac guanine nucleotide exchange factor 2): S886 PVDPRRRsLPAGDAL (in vivo and in vitro); S885 PVDPRRRsLPAGDAL (in vivo)
- CTTN (cortactin): S405 KtQtPPVsPAPQPtE (in vivo and in vitro); S113 skLskHCsQVDsVrG in HS1_rep (in vivo); S418 tEErLPssPVyEDAA (in vivo and in vitro)
- PA2G4 (proliferation-associated 2G4): T261 QyGLkMktSRAFFsE in Peptidase_M24 (in vivo and in vitro)
- ILK (integrin linked kinase): S246 CPRLRIFsHPNVLPV in PK_Tyr_Ser-Thr (in vivo and in vitro); T173 DTFWkGttRTRPRNG (in vivo and in vitro)
- CTNNB1 (catenin beta 1): S675 QDykKRLsVELtsSL (in vivo and in vitro); S552 QDtQRRtsMGGtQQQ (in vivo)
- DYNLL1 (dynein light chain LC8-type 1): S88 VAILLFKsG______ in Dynein_light (in vivo and in vitro)
- HACE1 (HECT domain and ankyrin repeat containing E3 ubiquitin protein ligase 1): S385 LMKNKRDsTEITsIL (in vitro, rat kinase); S385 LMKNKRDsTEITsIL (in vivo)
- MICAL1 (microtubule associated monooxygenase, calponin and LIM domain containing 1): S817 sPERQRLssLNLtPD (in vitro); S960 ELALRRQssSPEQQK in bMERB_dom (in vitro)
- CRK (CRK proto-oncogene, adaptor protein): S41 VFLVRDsstsPGDyV in SH2 (in vivo)
- TBCB (tubulin folding cofactor B): S128 VRsFLKRsKLGRyNE (in vivo and in vitro); S65 GVDDKFYskLDQEDA in Ubiquitin_2 (in vivo and in vitro)
- GNAZ (G protein subunit alpha z): S16 EKEAARRsRRIDRHL in G-alpha (in vivo and in vitro)
- SNAI1 (snail family transcriptional repressor 1): S246 QACARTFsRMsLLHK (in vivo and in vitro)
- ELF3 (E74 like ETS transcription factor 3): S207 GTGASRSsHSSDsGG (in vivo and in vitro)
- PGM1 (phosphoglucomutase 1): T467 SANDKVYtVEkADNF (in vivo and in vitro)
- MYL9 (myosin light chain 9): S20 KRPQRAtsNVFAMFD (in vitro)
- ARHGDIA (Rho GDP dissociation inhibitor alpha): S174 kGMLARGsYsIkSRF in Rho_GDI (in vivo and in vitro); S101 LEsFKkQsFVLkEGV in Rho_GDI (in vivo and in vitro); S176 MLARGsYsIkSRFTD in Rho_GDI (in vivo)
- SPEN (spen family transcriptional repressor): T3568 EGVARRMtVETDYCL in SPOC (in vivo and in vitro); S3486 QPAPKQDssPHLTSQ (in vivo and in vitro)
- MORC2 (MORC family CW-type zinc finger 2): S739 AtPsRKRsVAVsDEE (in vivo and in vitro)
- BRAF (B-Raf proto-oncogene, serine/threonine kinase): S446 KtLGRRDssDDWEIP (in vivo)
- CTBP1 (C-terminal binding protein 1): S158 REGTRVQsVEQIREV in 2-Hacid_dh_C; 2-Hacid_dh (in vivo and in vitro)
- MAP2K1 (mitogen-activated protein kinase kinase 1): S298 RtPGRPLssyGMDSR in Pkinase (in vivo and in vitro)
- ESR1 (estrogen receptor 1): S305 IkRSkkNsLALSLtA (in vivo and in vitro)
- H3C1 (H3 clustered histone 1): S10 tkQtArkstGGkAPr in Histone (in vivo and in vitro)
- LIMK1 (LIM domain kinase 1): T508 PDRKKRYtVVGNPYW in PK_Tyr_Ser-Thr (in vitro)
- BAD (BCL2 associated agonist of cell death): S99 PFrGrsRsAPPNLWA in Bcl-2_BAD (in vivo and in vitro); S75 EIRsRHssyPAGtED in Bcl-2_BAD (in vivo and in vitro); S118 GRELRRMsDEFVDsF in Bcl-2_BAD (in vivo and in vitro); S74 VEIRsRHssyPAGtE in Bcl-2_BAD (in vivo and in vitro); S134 KGLPRPKsAGtAtQM in Bcl-2_BAD (in vivo and in vitro)
- PREX2 (phosphatidylinositol-3,4,5-trisphosphate dependent Rac exchange factor 2): S1107 DTISNRDsYSDCNSN (in vivo)
